Lipopolysaccharide biosynthesis in Dechloromonas aromatica (strain RCB)

Class: Bacterial outer membrane biogenesis

Member: 2-dehydro-3-deoxyphosphooctonate aldolase, gene kdsA (Daro_2365), UniProt Q47DI0, EC 2.5.1.55
  D-arabinose 5-phosphate + phosphoenolpyruvate + H2O = 3-deoxy-alpha-D-manno-2-octulosonate-8-phosphate + phosphate [RHEA:14053]
  Location: Cytoplasm
  Evidence for the pathway: by sequence model
Member: 3-deoxy-manno-octulosonate cytidylyltransferase, gene kdsB (Daro_3206), UniProt Q47B45, EC 2.7.7.38
  3-deoxy-alpha-D-manno-oct-2-ulosonate + CTP = CMP-3-deoxy-beta-D-manno-octulosonate + diphosphate [RHEA:23448]
  Location: Cytoplasm
  Function: Activates KDO (a required 8-carbon sugar) for incorporation into bacterial lipopolysaccharide in Gram-negative bacteria.
  Evidence for the pathway: by sequence model
